Pathway figure: AvB3signaling pathway in prostate cancer cells
Paper: The Role of αvβ3 in Prostate Cancer Progression. Carlton R Cooper, et al. Neoplasia. 2002 May;4(3):191-194. PMC1531692, F1
Candidate Homo sapiens genes, from OCR of the figure and alias matching: AKT3, AKT1, PI3, AKT2, VTN, PTK2

Caption: αvβ3signaling pathway in prostate cancer cells. Ligation of αvβ3 with multiple ligands (i.e., osteopontin, BSP, or vitronectin) activates FAK, which interacts and activates PI-3 kinase []. The products of PI-3 kinase activity recruit PKB/Akt to the cell membrane where it is activated by phosphorylation and it phosphorylates several substrates to elicit a variety of biological responses, including cell survival, adhesion, and migration. Although NF-κB is potentially involved in the αvβ3 signal transduction pathway [], its role in this signaling pathway is not known for prostate cancer cells.
